# The Cell Penetrating Peptide (CPP) Functional Family (TC 2.B.9)

Transporter Classification Database family. Class 2: Electrochemical Potential-driven Transporters; subclass 2.B: Nonribosomally synthesized porters.

The major limitation in utilizing information rich macromolecules for basic science and therapeutic applications is the inability of these large molecules to readily diffuse across the cellular membrane. While this restriction represents an efficient defense system against cellular penetration of unwanted foreign molecules and thus a crucial component of cell survival, overcoming this cellular characteristic for the intracellular delivery of macromolecules has been the focus of a large number of research groups worldwide. With the discovery of RNA interference, many of these groups have applied cell delivery methodologies to synthetic short interfering RNA duplexes (siRNA) (Lebleu et al., 2008). Protein transduction domains and cell penetrating peptides have been shown to enhance the delivery of multiple types of macromolecular cargo including peptides, proteins and antisense oligonucleotides and are now being utilized to enhance the cellular uptake of siRNA molecules (Meade and Dowdy, 2008). The dense cationic charge of these peptides that is critical for interaction with cell membrane components prior to internalization has been shown to readily package siRNA molecules into stable nanoparticles that are capable of traversing the cell membrane. Many different CPPs and their uses have been reviewed (see Table 1 in Durzyńska et al. 2015). This table presents their characteristics, names, amino acyl sequences, organismal sources and references. Other earlier reviews of CPPs include: Deshayes et al. 2005; Deshayes et al. 2008; Henriques and Castanho 2008; De la Vieja et al. 2007.

CPPs can penetrate membranes by themselves and also with various cargos, provide promising tools for the cellular delivery of molecular cargos ranging in size from small molecules and peptides to proteins and quantum dots (Seisel et al. 2019). CPPs are typically non-homologous cationic and/or amphipathic sequences that are unstructured or alpha-helical. Because they are non-homologous, this family should be considered a 'functional' family, not a phylogenetic family. CPPs may also possess type-II polyproline (PPII) helical structures (Daniels and Schepartz, 2007). These motifs surpass the uptake efficiency of other CPPs and are not cytotoxic at concentrations 100 times greater than that necessary for delivery. By replacing the PPII helix of a miniature protein, the motif can endow intrinsic cell permeability without increasing molecular size. Some amphipathic CPPs traverse pure lipid model membranes at low micromolar concentrations although translocation under these conditions is not observed for non-amphipathic CPPs (Ziegler, 2008). Grdisa (2011) reviewed the use of arginine-rich and amphipathic carrier-type peptides.

CPPs derived from the native peptide hormone human calcitonin (hCT) have proven to translocate bioactive molecules across cellular membranes. N-terminally truncated hCT fragments have been optimised to extend their field of application (Rennert et al., 2008). hCT-derived carrier peptides are highly effective, branched peptides. The structural requirements, mechanistic assumptions and metabolic features of these peptides have been discussed (Rennert et al., 2008). At least some CPPs such as PEP-1 do not appear to form pores (Henriques et al. 2007). The transduction domain of the HIV-1 Tat protein makes a membrane-permeable peptide of the cytosolic tail of GtsO45, which contains a well characterized ER exit di-acidic (DIE) motif and a tyrosine-based basolateral sorting signal (YTDI). Basolateral sorting in epithelial cells involves different recognition elements for tyrosine-based motifs and an unconventional basolateral motif (Soza et al. 2004).

CPPs and myristoylated peptides (Nelson et al., 2007) can overcome delivery of cargoes as diverse as low molecular weight drugs, imaging agents, oligonucleotides, peptides, proteins and colloidal carriers such as liposomes and polymeric nanoparticles. Their ability to cross biological membranes in a non-disruptive way without apparent toxicity is highly desired for increasing drug bioavailability (Hansen et al., 2008). Foged and Nielsen (2008) describe the application of cell-penetrating peptides as transmembrane drug delivery agents and fundamental principles of this membrane translocation (Jones, 2007). CPPs can be stable in vivo, noncytotoxic and protease resistant (Pujals et al., 2007). Peptides including the HIV-1 Tat peptide (TC# 2.B.11; Herce and Garcia, 2007) and oligoarginines represent arginine-rich membrane-permeable vectors that attain efficient intracellular delivery of bioactive molecules. The importance of the arginine residues or their guanidino functions is required for efficient internalization of the Tat peptide, and various novel arginine/guanidino-rich vectors have been developed. Endocytic and non-endocytic mechanisms of internalization have been demonstrated (Nakase et al., 2008; Torchilin, 2008). CPPs include penetratin (TC# 8.A.39.1.1), Tat of HIV, (1.C.101.1.1) and octaarginine.

CPPs are membrane permeable vectors recognized for their intrinsic ability to gain access to the cell interior. The hydrophobic counter-anion, pyrenebutyrate, enhances cellular uptake of oligoarginine CPPs. The effect of pyrenebutyrate on well-recognized CPPs with varying hydrophobicity and arginine content was investigated by Guterstam et al. (2009). Pyrenebutyrate facilitates cellular uptake and translocation of oligonucleotides mediated by an oligoarginine nonamer while limited effect of pyrenebutyrate on more hydrophobic CPPs was observed. The pathway for cellular uptake of oligoarginine seems to be dominated by direct membrane translocation, whereas the pathway for oligoarginine-mediated oligonucleotide translocation is dominated by endocytosis. Both mechanisms are promoted by pyrenebutyrate (Guterstam et al., 2009).

CPPs have been described which can be grouped into two major classes, the first requiring chemical linkage with the drug for cellular internalization, the second involving formation of stable, non-covalent complexes with cargos. They function in delivery of small chemical molecules, nucleic acids, proteins, peptides, liposomes to particles (Brasseur and Divita, 2010). Cell-penetrating peptides behave differently from pore-Forming peptides because of the structure and stability of induced transmembrane pores (Alimohamadi et al. 2023).

The ability of three primary amphipathic Cell-Penetrating Peptides (CPPs), CH3-CO-GALFLGFLGAAGSTMGAWSQPKKKRKV-NH-CH2-CH2-SH, CH3-CO-GALFLAFLAAALSLMGLWSQPKKKRKV-NH-CH2-CH2-SH, and CH3-CO-KETWWETWWTEWSQPKKKRKV-NH-CH2-CH2-SH called Pbeta, Palpha and Pep-1, respectively, to promote pore formation, has examined both in Xenopus oocytes and artificial planar lipid bilayers (Deshayes et al. 2006). A good correlation between pore formation and their structural properties, especially their conformational versatility, was established. The cell-penetrating peptides Pbeta and Pep-1 induce formation of transmembrane pores in artificial bilayers and these pores most likely provide the basis of their ability to facilitate intracellular delivery of therapeutics. Their behaviour provides some information concerning the positioning of the peptides with respect to the membrane and confirms the role of the membrane potential in the translocation process (Deshayes et al. 2006).

Members of the PEP family of CPPs such as Pep1, are amphipathic peptides which deliver peptides and proteins into cells through formation of non-covalent complexes. CADY and CADY2 are amphipathic peptides which deliver short nucleic acids, (e.g., siRNAs) as well as peptides and proteins with high efficiency (Kurzawa et al., 2010). CPPs allow uptake of proteins including antibodies up to the micromolar range. Antibodies allow knock-down in signalling pathways (Mussbach et al., 2011). Lower transmembrane potentials boost CPP cellular internalization, and reduction in the Δψ (Vm) can occur as a result of the activities of KCNQ5 (TC# 1.A.1.15.5), KCNN4 (TC# 1.A.1.16.2) and KCNK5 (1.A.1.8.2) (Trofimenko et al. 2021). Membrane binding strength vs pore formation determines what drives the membrane permeation of nanoparticles coated with cell-penetrating peptides (Klug et al. 2024).

Unique characteristics, such as nontoxicity and rapid cellular internalization, allow the cell-penetrating peptides (CPPs) to transport hydrophilic macromolecules into cells, thus, enabling them to execute biological functions. However, some CPPs have limitations due to nonspecificity and easy proteolysis. To overcome such defects, the CPP amino acid sequence can be modified, replaced, and reconstructed for optimization. CPPs can also be used in combination with other drug vectors, fused with their preponderances to create novel multifunctional drug-delivery systems that increase the stability during blood circulation, and also develop novel preparations capable of targeted delivery, along with sustainable and controllable release (Zhang et al. 2016). Further improvements in CPP structure can facilitate the penetration of macromolecules into diverse biomembrane structures, such as the blood brain barrier, gastroenteric mucosa, and skin dermis. The ability of CPP to act as transmembrane vectors improves the clinical application of some biomolecules to treat central nervous system diseases, increase oral bioavailability, and develop percutaneous-delivery dosage form. The internalization of CPPs and the design of cell penetrating peptides and drug conjugates with high efficiency and low toxicity has been studied with Arg8 peptides with and without cargos (Hu et al. 2019). Peptide-mediated membrane transport via Pep-1 drives macromolecular as a result of membrane asymmetry (Li et al. 2017). Adsorption and insertion of polyarginine peptides into membranes has been studied by Ramírez et al. 2019 revealing the trade-off between electrostatics, acid-base chemistry and pore formation energy. A common strategy has been devised to improve transmembrane transport in polarized epithelial cells based on sorting signals by guiding nanocarriers to the trans-Golgi network (TGN) rather than to the basolateral plasma membrane directly (Zhang et al. 2021).

The ability of the Pep-1 peptide to induce (1) vesicle aggregation, (2) lipidic fusion, (3) anionic lipid segregation, (4) pore or other lytic structure formation, (5) asymmetric lipidic flip-flop, and (6) peptide translocation across the bilayers in large unilamellar vesicles has been studied (Henriques and Castanho 2004). Clustering of vesicles occurs in the presence of the peptide in a concentration- and anionic lipid content-dependent manner. Lipidic fusion and anionic lipid segregation without pore or other lytic structure formation was observed, and asymmetric lipid flip-flop was not detected. A specific method related to the quenching of rhodamine-labeled lipids by Pep-1 was developed to study the eventual translocation of the peptide. Translocation does not occur in symmetrical neutral and negatively charged vesicles, except when a valinomycin-induced transmembrane potential exists. Thus, the main driving force for peptide translocation is charge asymmetry between the outer and inner leaflets of biological membranes. Pep-1 is able to perturb membranes without being cytotoxic. This nonlytic perturbation is probably mandatory for translocation to occur (Henriques and Castanho 2004).

Wang et al. 2022 reported a hydrophilic endocytosis-promoting peptide (EPP6) rich in hydroxyl groups with no positive charge. EPP6 can transport a wide array of small-molecule cargos into a diverse panel of animal cells. Mechanistic studies revealed that it entered the cells through a caveolin- and dynamin-dependent endocytosis pathway, mediated by the surface receptor fibrinogen C domain-containing protein 1. After endocytosis, EPP6 trafficked through early and late endosomes within 30 min. Over time, EPP6 partitioned among cytosol, lysosomes, and some long-lived compartments. It also demonstrated prominent transcytosis abilities in both in vitro and in vivo models. These study showed that positive charge is a dispensable feature for hydrophilic cell-penetrating peptides and provides a new category of molecularly well-defined delivery tags for biomedical applications (Wang et al. 2022).

Differently from cationic CPPs, which are commonly developed from naturally occurring proteins, hydrophobic CPPs are usually artificial in origin. The translocating peptide TP1 (Translocating peptide 1, sequence PLILLRLLRGQFC) has proven not only of being able to deliver polar cargo through synthetic lipid bilayers and in vitro cell membranes alike, but they are also able to cross cell barriers in living animals and deliver cargo (Muñoz-Gacitúa et al. 2022). An equilibrium structure simulates the entire translocation mechanism. After the peptide reaches its equilibrium structure, it must undergo a two-step mechanism in order to completely translocate the membrane, each step involving the flip-flop of each arginine residue in the peptide. This leads to the conclusion that the RLLR motif is essential for the translocating activity of the peptide (Muñoz-Gacitúa et al. 2022).

Stapled peptides, a subclass of macrocyclic peptides have been examined using ssNMR measurements on ATSP-7041M, a prototypical stapled peptide, to understand its interaction with lipid membranes, leading to an MD-informed model for peptide membrane permeation (Li et al. 2024). ATSP-7041M adopts a stable α-helical structure upon membrane binding, facilitated by a cation-π interaction between its phenylalanine side chain and the lipid headgroup. This interaction makes the membrane-bound state energetically favorable, facilitating membrane affinity and insertion. Peptide dynamics was not hindered by membrane binding and exhibited rapid motions similar to cell-penetrating peptides. These dynamic interactions and peptide-lipid affinities appear to be crucial for membrane permeation. MD simulations indicated a thermodynamically stable transmembrane conformation of ATSP-7041M, reducing the energy barrier for translocation. ATSP-7041M's translocation from the extracellular to the intracellular region, highlights the significance of peptide-lipid interactions and dynamics in enabling peptide transit through membranes (Li et al. 2024).

The generalized reaction catalyzes by CPPs is:

cargo/CPP (out) ⇌ cargo/CPP (in)